SFTPC: pathway-derived functional interactions
Reactome functional interaction network. Organism: Homo sapiens.

SFTPC is acted on by [activation] ADORA2A, ADORA2B, ADRA2A, ADRA2C, P2RY2.
SFTPC is acted on by [catalysis] CTSH, NAPSA, PGA3, PGA4, PGA5.
SFTPC is acted on by [expression control] NFIC.
SFTPC is functionally linked, without direction, to [same complex, shared input] CSF2RA, CSF2RB, SFTA3, SFTPA1, SFTPA2, SFTPB, SFTPD.
SFTPC is inhibited by (-) [inhibition] ADGRF5.